A compound

[Properties]
- Formula: CH5N3O
- Exact mass: 75.0433
- Mol weight: 75.07

The compound described above: Semicarbazide
KEGG compound C02077
Also called: Carbamoylhydrazine; Aminourea; Hydrazinecarboxamide

[Cross-references]
- CAS: 57-56-7
- PubChem: 5163
- ChEBI: 28306
- NIKKAJI: J4.582I
